C20-ceramide transport activity of CERT1 (Human)
GO-CAM causal activity model. Organism: Homo sapiens.
Gene products: CERT1, VAPA

Activities in causal order:
1. protein-membrane adaptor activity, enabled by VAPA [direct assay: PMID 34688657]
   occurs in: cytoplasmic side of endoplasmic reticulum membrane [PMID 34688657]
   part of: ER to Golgi ceramide transport [PMID 34688657]
   directly positively regulates (+) step 2 (CERT1 lipid transfer activity) [direct assay: PMID 34688657]

2. lipid transfer activity, enabled by CERT1 [curator inference: PMID 15596449]
   N-icosanoylsphingosine (located in cytoplasmic side of endoplasmic reticulum membrane) => N-icosanoylsphingosine (located in cytoplasmic side of trans-Golgi network membrane) [PMID 15596449]
   happens during: mitotic interphase [PMID 15596449]
   occurs in: endoplasmic reticulum-trans-Golgi network membrane contact site (part of muscle fibroblast) [PMID 15596449]
   part of: ER to Golgi ceramide transport (part of sphingomyelin biosynthetic process) [PMID 15596449]